Organism: Pseudomonas aeruginosa PAO1
Location: Cytoplasmic
General function: polysaccharide biosynthetic process, UDP-glucuronate biosynthetic process, O antigen biosynthetic process
Specific function: catalytic activity, pyridoxal phosphate binding, transaminase activity

Gene Ontology
Function: catalytic activity; pyridoxal phosphate binding; transaminase activity
Process: polysaccharide biosynthetic process; UDP-glucuronate biosynthetic process; O antigen biosynthetic process

Protein: UDP-2-acetamido-2-dideoxy-d-ribo-hex-3-uluronic acid transaminase, wbpE (wbpE, PA3155)